EC 4.2.3.175: 10-epi-cubebol synthase

Reaction catalysed:
- (2E,6E)-farnesyl diphosphate + H2O = 10-epi-cubebol + diphosphate
Comments:
- Isolated from the bacterium Sorangium cellulosum So ce56.
- The enzyme is also responsible for the formation of trace amounts of many other sesquiterpenes, mainly cadinanes and cubebanes.
Class: Lyases (EC 4.-.-.-) > Carbon-oxygen lyases (EC 4.2.-.-) > Acting on phosphates (EC 4.2.3.-)
Rhea reactions: (2E,6E)-farnesyl diphosphate + H2O = 10-epi-cubebol + diphosphate (RHEA:54064)
Cofactors recorded on its proteins: Mg(2+) (1)

Swiss-Prot proteins (1 in 1 organisms):
- Sorangium cellulosum (strain So ce56) (Polyangium cellulosum (strain So ce56)): sce6369 (A9GK58)
